Akt1-Arrb2-Insr-Src complex, insulin induced
Organism: Mus musculus
Source: CORUM 5.0

Subunits:
Akt1
Arrb2
Insr
Src